Curated chemical-gene interactions, Comparative Toxicogenomics Database
Organism: Oncorhynchus mykiss

Interactions in context:
- the compound binds to and results in increased activity of PPARD protein (PMID 16193754)

Compound: Bezafibrate (MeSH D001629)
